Glycine and Serine Metabolism in Escherichia coli ABU 83972
Subsystem of iECABU_c1320, a genome-scale metabolic model of Escherichia coli ABU 83972. It holds 14 reactions and 14 genes.

reaction | equation | compartment | EC | gene rule | PMID
D-serine dehydrogenase | Nicotinamide adenine dinucleotide phosphate + D-Serine ⇌ 2-Aminomalonate semialdehyde + H+ + Nicotinamide adenine dinucleotide phosphate - reduced | cytosol | - | ydfG [ECABU_c17700] | -
L-serine dehydrogenase | Nicotinamide adenine dinucleotide phosphate + L-Serine ⇌ 2-Aminomalonate semialdehyde + H+ + Nicotinamide adenine dinucleotide phosphate - reduced | cytosol | 1.1.1.276 | ydfG [ECABU_c17700] | -
Glycerate kinase | ATP + (R)-Glycerate → D-Glycerate 2-phosphate + ADP + H+ | cytosol | 2.7.1.31, 2.7.1.165 | garK [ECABU_c35370] | -
N-methyltryptophan oxidase | N-Methyltryptophan + H2O + O2 → Formaldehyde + Hydrogen peroxide + L-Tryptophan | cytosol | 1.5.3.2 | solA [ECABU_c12730] | -
Phosphoglycerate dehydrogenase | 3-Phospho-D-glycerate + Nicotinamide adenine dinucleotide → 3-Phosphohydroxypyruvate + H+ + Nicotinamide adenine dinucleotide - reduced | cytosol | 1.1.1.95 | serA [ECABU_c31960] | -
Phosphoserine transaminase | 3-Phosphohydroxypyruvate + L-Glutamate → 2-Oxoglutarate + O-Phospho-L-serine | cytosol | 2.6.1.52 | serC [ECABU_c09450] | -
Phosphoserine phosphatase (L-serine) | H2O + O-Phospho-L-serine → Phosphate + L-Serine | cytosol | 3.1.3.3 | serB [ECABU_c50230] | -
Glycine hydroxymethyltransferase, reversible | L-Serine + 5,6,7,8-Tetrahydrofolate ⇌ Glycine + H2O + 5,10-Methylenetetrahydrofolate | cytosol | 2.1.2.1 | glyA [ECABU_c28520] | -
Glycine C-acetyltransferase | Acetyl-CoA + Glycine ⇌ L-2-Amino-3-oxobutanoate + Coenzyme A | cytosol | 2.3.1.29, 2.3.1.37 | kbl [ECABU_c40590] | -
L-serine deaminase | L-Serine → Ammonium + Pyruvate | cytosol | 4.3.1.15, 4.3.1.19, 4.3.1.17 | tdcG [ECABU_c35290] or sdaA [ECABU_c20730] or sdaA [ECABU_c20730] or tnaA [ECABU_c41910] | -
Phospho-L-serine phosphatase (periplasmic) | H2O + O-Phospho-L-serine → Phosphate + L-Serine | periplasm | 3.1.3.3 | aphA [ECABU_c45970] | -
Sarcosine oxidase | H2O + O2 + Sarcosine → Formaldehyde + Glycine + Hydrogen peroxide | cytosol | 1.5.3.1 | solA [ECABU_c12730] | -
D-serine deaminase | D-Serine → Ammonium + Pyruvate | cytosol | 4.3.1.18 | dsdA [ECABU_c26860] | -
L-threonine dehydrogenase | Nicotinamide adenine dinucleotide + L-Threonine → L-2-Amino-3-oxobutanoate + H+ + Nicotinamide adenine dinucleotide - reduced | cytosol | 1.1.1.103 | tdh [ECABU_c40580] | -